Organism: Homo sapiens

Receptors in cell-cell communication lists:
- NOTCH1 (Neurogenic locus notch homolog protein 1): listed by Baccin 2019 (via LIANA), CellTalkDB, Cellinker (via LIANA), ConnectomeDB2025, EMBRACE (via LIANA), LIANA consensus, LRdb, NicheNet v2, OmniPath ligrecextra, Ramilowski 2015, connectomeDB2020, iTALK; plasma membrane ligand; inferred from the human pair; literature supported; inhibition; PMID 21419176

Ligand: DLK2
Protein name: Protein delta homolog 2